enabled by YCX1 Scer
Organism: Saccharomyces cerevisiae S288C
Type: Gene Ontology causal activity model
Gene products: YCX1

Steps, upstream to downstream:
1. activity of YCX1 [mutant phenotype: PMID 36965615]
   occurs in: Golgi apparatus [PMID 36965615]
   is causally upstream of or within step 2 (calcineurin-mediated signaling) [mutant phenotype: PMID 36965615]
2. calcineurin-mediated signaling
   occurs in: Golgi apparatus [PMID 36965615]
3. activity of YCX1 [mutant phenotype: PMID 36965615]
   occurs in: endoplasmic reticulum [PMID 36965615]
   is causally upstream of or within step 4 (calcineurin-mediated signaling) [mutant phenotype: PMID 36965615]
4. calcineurin-mediated signaling
   occurs in: endoplasmic reticulum [PMID 36965615]